Module M20.3: protein transport
Pseudomonas aeruginosa PAO1, Abasy Atlas

Enriched processes: protein transport (GO:0015031, q = 1.4e-02); positive regulation of transcription, DNA-templated (GO:0045893, q = 4.3e-02); negative regulation of secondary metabolite biosynthetic process (GO:1900377, q = 3.0e-02)
Method: natural decomposition of the regulatory network into locally independent modules

Genes:
- PA2265
- kguD: 2-hydroxyacid dehydrogenase
- kguE: hypothetical protein
- kguK: 2-ketogluconate kinase
- kguT: 2-ketogluconate transporter
- mvaT: transcriptional regulator MvaT
- orf1: chaperone
- pal: peptidoglycan associated lipoprotein OprL
- ptxR: transcriptional regulator PtxR
- ptxS: transcriptional regulator PtxS
- pvcA: paerucumarin biosynthesis protein PvcA
- pvcB: paerucumarin biosynthesis protein PvcB
- pvcC: paerucumarin biosynthesis protein PvcC
- pvcD: paerucumarin biosynthesis protein PvcD
- tolA: TolA protein
- tolB: translocation protein TolB
- tolQ: TolQ protein
- tolR: TolR protein
- toxR: transcriptional regulator ToxR
- vfr: cAMP-regulatory protein
